Organism: Geobacter metallireducens (strain ATCC 53774 / DSM 7210 / GS-15)

Sub-pathway: riboflavin from 2-hydroxy-3-oxobutyl phosphate and 5-amino-6-(D-ribitylamino)uracil
Step 1 of 2: 6,7-dimethyl-8-ribityllumazine synthase, gene ribH (Gmet_1627), UniProt Q39V66, EC 2.5.1.78
  (2S)-2-hydroxy-3-oxobutyl phosphate + 5-amino-6-(D-ribitylamino)uracil = 6,7-dimethyl-8-(1-D-ribityl)lumazine + phosphate + 2 H2O + H(+) [RHEA:26152]
  Function: Catalyzes the formation of 6,7-dimethyl-8-ribityllumazine by condensation of 5-amino-6-(D-ribitylamino)uracil with 3,4-dihydroxy-2-butanone 4-phosphate. This is the penultimate step in the biosynthesis of riboflavin.
  Evidence for the pathway: by sequence model

Pathway: riboflavin biosynthesis (cofactor biosynthesis) in Geobacter metallireducens (strain ATCC 53774 / DSM 7210 / GS-15).
